A model of the role for ATRIP SUMOylation in the ATR pathway
SUMOylation of ATRIP potentiates DNA damage signaling by boosting multiple protein interactions in the ATR pathway. Ching-Shyi Wu, et al. Genes Dev. 2014 Jul 1;28(13):1472-1484. PMC4083090, Figure 7

A model of the role for ATRIP SUMOylation in the ATR pathway. ATRIP SUMOylation potentiates DNA damage signaling by enhancing multiple protein interactions in the ATR pathway. The SUMO-mediated protein interactions of ATRIP stabilize the ATR–ATRIP complex, promote the localization of ATR–ATRIP to RPA-ssDNA, facilitate the stimulation of ATR–ATRIP by TopBP1, and enable the function of MRN in ATR activation. In the absence of ATRIP SUMOylation, multiple steps of ATR activation are compromised, leading to severely defective Chk1 activation.

Text mining of the figure suggests these Homo sapiens genes: ATR, ATRIP, TOPBP1
